ARHGAP23
Type: protein
Organism: Homo sapiens
Identifier: Q9P227
Protein name: Rho GTPase-activating protein 23

Targets:
- ARHGAP23 down-regulates the activity of RAC1 as a GTPase-activating protein. PMID 32203420
- ARHGAP23 down-regulates the activity of RHOA as a GTPase-activating protein. PMID 32203420